Pathway figure: Therapeutic approaches of splicing modulation in cancer
Paper: Hallmarks of Splicing Defects in Cancer: Clinical Applications in the Era of Personalized Medicine. Mohammad Alinoor Rahman, et al. Cancers (Basel). 2020 Jun;12(6):1381. PMC7352608, F2
Possible Homo sapiens genes, matched automatically to the figure's text: SF3B1, U2AF1, RBM39, U2AF2

Caption: Therapeutic approaches of splicing modulation in cancer. (A) Pharmacological splicing inhibition using drugs that physically bind to the SF3B complex and disrupt its ability to recognize the branchpoint within the intron. See for representative examples. (B) Anticancer sulfonamide compounds promote degradation of RBM39. These compounds physically connect RBM39 to the DCAF15-CUL4 ubiquitin ligase, resulting in ubiquitinylation of RBM39. This subsequently promotes proteasomal degradation of RBM39. See for representative examples. (C) Pharmacological inhibition of post-translational modifications using drugs that interfere with the functions of several enzymes, including SR protein kinase family (SRPK), CDC2-like kinases (CLKs), and AKT kinases. See for representative examples. (D) Decoy oligonucleotides containing short repeats of RNA-binding motifs can inhibit the function of specific splicing factor by sequestering them and prohibiting binding to the target transcript(s). One representative example was the transfection of specific decoy oligonucleotides into cancer cells targeting SRSF1-binding which resulted in changes in splicing of known targets of SRSF1, including MKNK2 []. This subsequently activated the p38–MAPK stress pathway and inhibited the proliferation and survival of cancer cells []. (E) Antisense oligonucleotides (ASOs) can bind to splicing regulatory sequences or motifs in a targeted transcript, and switch splicing to a favorable isoform. One representative example was specific ASOs targeting a poison exon of BRD9 in SF3B1-mutant cells, which showed satisfactory results in splicing modulation and suppressing tumor growth [].
